Predicted average fluxes of the biosynthetic pathways towards manoyl oxide (left) and dhurrin (right)
Responses of Synechocystis sp. PCC 6803 to heterologous biosynthetic pathways. Konstantinos Vavitsas, et al. Microb Cell Fact. 2017;16:140. PMC5556357, F3

Predicted average fluxes of the biosynthetic pathways towards manoyl oxide (left) and dhurrin (right). The values were determined by random sampling (μmol product/gDW/h) in the presence and the absence of the heterologous biosynthetic pathway (values outside and inside the brackets, respectively). G3P glyceraldehyde 3-phosphate, IPP isopentenyl diphosphate, DMAPP dimethylallyl diphosphate, GPP geranyl diphosphate, FPP farnesyl diphosphate, GGPP geranylgeranyl diphosphate, PEP phosphoenolpyruvate
